Faf1 (MGI:MGI:109419)
GO-CAM causal activity model. Organism: Mus musculus.

Annotated activities:
- Faf1 acts causally upstream of or within positive regulation of extrinsic apoptotic signaling pathway via death domain receptors [direct assay: PMID 8524870]
- Faf1 acts causally upstream of or within regulation of cell adhesion [mutant phenotype: PMID 11731229]
- Faf1 has protein binding; input Fas [physical interaction: PMID 8524870]
- Faf1 has protein domain specific binding; input Fas [physical interaction: PMID 8524870]
Other statements:
- Faf1 (located in cytoplasm (part of blastoderm cell)) [direct assay: PMID 11731229]
- Faf1 (located in cytoplasm (part of egg cell)) [direct assay: PMID 11731229]
- Faf1 (located in cytoplasm (part of oocyte)) [direct assay: PMID 11731229]
- Faf1 (located in nuclear envelope (part of blastoderm cell)) [direct assay: PMID 11731229]
- Faf1 (located in nuclear envelope (part of egg cell)) [direct assay: PMID 11731229]
- Faf1 (located in nuclear envelope (part of oocyte)) [direct assay: PMID 11731229]